Organism: Escherichia coli O9:H4 (strain HS)

Member: L-rhamnose mutarotase, gene rhaM (EcHS_A4129), UniProt A8A704, EC 5.1.3.32
  alpha-L-rhamnose = beta-L-rhamnose [RHEA:25584]
  Location: Cytoplasm
  Evidence for the pathway: by sequence model

Pathway: L-rhamnose metabolism (carbohydrate metabolism) in Escherichia coli O9:H4 (strain HS).
